Data on one enzyme class from the literature (BRENDA) (part 1 of 2)
Reaction and mechanism in Escherichia coli: beta-nicotinamide D-ribonucleotide + H2O = beta-nicotinate D-ribonucleotide + NH3 (proposed mechanism of nicotinamide D-ribonucleotide deamidation by the enzyme via three reaction intermediates, which is a Ser/Lys hydrolase employing a Ser/Lys catalytic dyad, active site structure, overview) [Sorci 2014]
Natural substrates and products in Escherichia coli: beta-nicotinamide D-ribonucleotide + H2O -> beta-nicotinate D-ribonucleotide + NH3 (contribution to the recycling pathway of NAD+) [Hillyard 1981]; beta-nicotinamide D-ribonucleotide + H2O -> beta-nicotinate D-ribonucleotide + NH3 [Imai 1973, Sorci 2014]; nicotinamide mononucleotide + H2O => nicotinate mononucleotide + NH3 [Galeazzi 2011]; nicotinamide mononucleotide + H2O -> nicotinate mononucleotide + NH3 [Di Stefano 2017]
Substrates and products in Escherichia coli: beta-nicotinamide D-ribonucleotide + H2O -> beta-nicotinate D-ribonucleotide + NH3 [Hillyard 1981]; NMN deamidase lacks intrinsic NAD synthesis activity [Di Stefano 2017]
Inhibitors (-) in Escherichia coli: no inhibition by PMSF and desthiobiotin-fluorophosphonate [Sorci 2014]
KM in Escherichia coli: 0.014 mM for beta-nicotinamide D-ribonucleotide [Hillyard 1981]; 0.006 mM for nicotinamide mononucleotide (in 100 mM potassium phosphate, pH 8.0, 10 mM sodium fluoride, 10 mM EDTA, at 37°C) [Galeazzi 2011]; Michaelis-Menten kinetics [Sorci 2014]; 0.007 mM for beta-nicotinamide D-ribonucleotide (recombinant wild-type enzyme, pH 7.5, 37°C) [Sorci 2014]; 0.012 mM for beta-nicotinamide D-ribonucleotide (recombinant mutant S103A, pH 7.5, 37°C) [Sorci 2014]; 0.027 mM for beta-nicotinamide D-ribonucleotide (recombinant mutant T31A, pH 7.5, 37°C) [Sorci 2014]; 0.272 mM for beta-nicotinamide D-ribonucleotide (recombinant mutant E28A, pH 7.5, 37°C) [Sorci 2014]
kcat in Escherichia coli: 3.3 s-1 for nicotinamide mononucleotide (in 100 mM potassium phosphate, pH 8.0, 10 mM sodium fluoride, 10 mM EDTA, at 37°C) [Galeazzi 2011]; 1.1 s-1 for beta-nicotinamide D-ribonucleotide (recombinant mutant S103A, pH 7.5, 37°C) [Sorci 2014]; 3.2 s-1 for beta-nicotinamide D-ribonucleotide (recombinant mutant T31A, pH 7.5, 37°C) [Sorci 2014]; 3.9 s-1 for beta-nicotinamide D-ribonucleotide (recombinant mutant E28A, pH 7.5, 37°C) [Sorci 2014]; 4.1 s-1 for beta-nicotinamide D-ribonucleotide (recombinant wild-type enzyme, pH 7.5, 37°C) [Sorci 2014]
kcat/KM in Escherichia coli: 10 mM-1 s-1 for beta-nicotinamide D-ribonucleotide (recombinant mutant E28A, pH 7.5, 37°C) [Sorci 2014]; 90 mM-1 s-1 for beta-nicotinamide D-ribonucleotide (recombinant mutant S103A, pH 7.5, 37°C) [Sorci 2014]; 120 mM-1 s-1 for beta-nicotinamide D-ribonucleotide (recombinant mutant T31A, pH 7.5, 37°C) [Sorci 2014]; 590 mM-1 s-1 for beta-nicotinamide D-ribonucleotide (recombinant wild-type enzyme, pH 7.5, 37°C) [Sorci 2014]
Specific activity in Escherichia coli: 2900 µmol/min/mg [Hillyard 1981]
Function in Escherichia coli: evolution (the enzyme belongs to the PncC superfamily, active site configuration, structure comparisons, overview) [Sorci 2014]; enzyme surface charge analysis and substrate docking performed on the enzyme structure from Agrobacterium tumefaciens, PDB code 2A9S, overview [Sorci 2014]; physiological function (recombinant NMN deamidase delays Wallerian degeneration and rescues axonal defects caused by NMNAT2 deficiency in vivo. NMN-consuming activity with axonal NAD-synthesizing enzyme NMNAT2, but not NAD-synthesizing activity, and it delays axon degeneration in primary neuronal cultures. Transgenic NMN deamidase protection is neuron specific and effective against various toxic insults. NMN deamidase prevents NMN accumulation in injured sciatic nerves) [Di Stefano 2017]
Localisation in Escherichia coli: intracellular [Hillyard 1981]
Source tissue in Escherichia coli: cell culture [Hillyard 1981, Imai 1973]
Variants in Escherichia coli: E28A (site-directed mutagenesis, the mutant shows reduced activity compared to the wild-type enzyme) [Sorci 2014]; K61Q (site-directed mutagenesis, inactive mutant) [Sorci 2014]; R142A (site-directed mutagenesis, inactive mutant) [Sorci 2014]; S103A (site-directed mutagenesis, the mutant shows reduced activity compared to the wild-type enzyme) [Sorci 2014]; S29A (site-directed mutagenesis, inactive mutant) [Sorci 2014]; T31A (site-directed mutagenesis, the mutant shows reduced activity compared to the wild-type enzyme) [Sorci 2014]; Y56A (site-directed mutagenesis, inactive mutant) [Sorci 2014]; NMN deamidase blocks Wallerian degeneration in transgenic zebrafish larvae. NMN deamidase also rescues axonal outgrowth and perinatal lethality in a dose-dependent manner in mice lacking NMNAT2. Recombinant NMN deamidase delays Wallerian degeneration and rescues axonal defects caused by NMNAT2 deficiency in vivo. NMN deamidase protection is neuron specific and effective against various toxic insults. NMN deamidase expression confers morphological and functional preservation of transected axons [Di Stefano 2017]
Subunits in Escherichia coli: homodimer (2 * about 20000, SDS-PAGE) [Galeazzi 2011]; enzyme structure comparisons [Sorci 2014]
Molecular weight in Escherichia coli: 43000 Da (gel filtration) [Galeazzi 2011]
pH optimum in Escherichia coli: 7.5 (assay at) [Sorci 2014]
pH range in Escherichia coli: 5 (no activity below) [Hillyard 1981]
Temperature optimum in Escherichia coli: 37 °C (assay at) [Sorci 2014]
Thermal stability in Escherichia coli: 70 °C (purified proteins, wild-type enzyme loses 40% activity after 20 min, 60% after 40 min, and 80% after 60 min, the mutant E28A lose s 50%, 80% and over 90% activity after 30, 40 qnd 60 min, the mutant T31A is inactivated within 20 min) [Sorci 2014]
Cloning in Escherichia coli: gene pncC, sequence comparisons, recombinant expression of wild-type and mutant enzymes in Escherichia coli strain BL21(DE3) [Sorci 2014]; recombinant expression of NMN deamidase fused to EGFP in transgenic mice and zebrafish larvae [Di Stefano 2017]
Purification in Escherichia coli: near homogeneity, chromatography techniques [Hillyard 1981]; recombinant wild-type and mutant enzymes from Escherichia coli strain BL21(DE3) by nicke affinity chromatography [Sorci 2014]
Natural substrates and products in Agrobacterium fabrum: nicotinamide mononucleotide + H2O -> nicotinate mononucleotide + NH3 [Martinez-Monino 2017]
Substrates and products in Agrobacterium fabrum: nicotinamide mononucleotide + H2O -> nicotinate mononucleotide + NH3 (NaMN binding site, structure, overview) [Martinez-Monino 2017]
KM in Agrobacterium fabrum: Michaelis-Menten kinetic at pH 7.5 and 37°C [Martinez-Monino 2017]; 0.024 mM for nicotinamide mononucleotide (pH 7.5, 37°C, recombinant wild-type enzyme) [Martinez-Monino 2017]; 0.028 mM for nicotinamide mononucleotide (pH 7.5, 37°C, recombinant mutant C32A) [Martinez-Monino 2017]; 0.051 mM for nicotinamide mononucleotide (pH 7.5, 37°C, recombinant mutant S48A) [Martinez-Monino 2017]; 0.158 mM for nicotinamide mononucleotide (pH 7.5, 37°C, recombinant mutant T105A) [Martinez-Monino 2017]; 1.93 mM for nicotinamide mononucleotide (pH 7.5, 37°C, recombinant mutant Y58F) [Martinez-Monino 2017]
kcat in Agrobacterium fabrum: 1.5 s-1 for nicotinamide mononucleotide (pH 7.5, 37°C, recombinant mutant Y58F) [Martinez-Monino 2017]; 3.5 s-1 for nicotinamide mononucleotide (pH 7.5, 37°C, recombinant mutant T105A) [Martinez-Monino 2017]; 7.3 s-1 for nicotinamide mononucleotide (pH 7.5, 37°C, recombinant mutant C32A) [Martinez-Monino 2017]; 8.7 s-1 for nicotinamide mononucleotide (pH 7.5, 37°C, recombinant wild-type enzyme) [Martinez-Monino 2017]; 8.7 s-1 for nicotinamide mononucleotide (pH 7.5, 37°C, recombinant mutant S48A) [Martinez-Monino 2017]
kcat/KM in Agrobacterium fabrum: 0.777 mM-1 s-1 for nicotinamide mononucleotide (pH 7.5, 37°C, recombinant mutant Y58F) [Martinez-Monino 2017]; 22.15 mM-1 s-1 for nicotinamide mononucleotide (pH 7.5, 37°C, recombinant mutant T105A) [Martinez-Monino 2017]; 170.6 mM-1 s-1 for nicotinamide mononucleotide (pH 7.5, 37°C, recombinant mutant S48A) [Martinez-Monino 2017]; 260.7 mM-1 s-1 for nicotinamide mononucleotide (pH 7.5, 37°C, recombinant mutant C32A) [Martinez-Monino 2017]; 362.5 mM-1 s-1 for nicotinamide mononucleotide (pH 7.5, 37°C, recombinant wild-type enzyme) [Martinez-Monino 2017]
Function in Agrobacterium fabrum: evolution (the enzyme belongs to the NMN deamidase family) [Martinez-Monino 2017]; mutational analysis of AtCinA supports the Ser/Lys catalytic dyad mechanism, overview [Martinez-Monino 2017]
Variants in Agrobacterium fabrum: C32A (site-directed mutagenesis, the mutant shows 28% reduced activity compared to the wild-type enzyme) [Martinez-Monino 2017]; K638A (site-directed mutagenesis, inactive mutant) [Martinez-Monino 2017]; R145A (site-directed mutagenesis, inactive mutant) [Martinez-Monino 2017]; S31A (site-directed mutagenesis, inactive mutant) [Martinez-Monino 2017]; S48A (site-directed mutagenesis, the mutant shows 47% reduced activity compared to the wild-type enzyme) [Martinez-Monino 2017]; T105A (site-directed mutagenesis, the mutant shows 94% reduced activity compared to the wild-type enzyme) [Martinez-Monino 2017]; Y58A (site-directed mutagenesis, inactive mutant) [Martinez-Monino 2017]; Y58F (site-directed mutagenesis, almost inactive mutant) [Martinez-Monino 2017]
Subunits in Agrobacterium fabrum: homodimer (2 * 19000, recombinant enzyme, SDS-PAGE) [Martinez-Monino 2017]
Molecular weight in Agrobacterium fabrum: 41000 Da (recombinant enzyme, gel filtration) [Martinez-Monino 2017]
pH optimum in Agrobacterium fabrum: 7.5 [Martinez-Monino 2017]
Temperature optimum in Agrobacterium fabrum: 80 °C [Martinez-Monino 2017]
Temperature range in Agrobacterium fabrum: melting temperature of the recombinant wild-type enzyme is 85°C [Martinez-Monino 2017]; 65-90 °C (over 60% of maximal activity) [Martinez-Monino 2017]
Thermal stability in Agrobacterium fabrum: 25 °C (purified recombinant enzyme, half-life is 15 days) [Martinez-Monino 2017]; 40 °C (purified recombinant enzyme, 24 h, 50% activity remaining) [Martinez-Monino 2017]; 70 °C (purified recombinant enzyme, 24 h, 14% activity remaining) [Martinez-Monino 2017]
Crystal structure in Agrobacterium fabrum: crystal structure PDB ID 2A9S [Martinez-Monino 2017]
Cloning in Agrobacterium fabrum: gene cinA, sequence comparisons and phylogenetic analysis, recombinant expression in Escherichia coli strain Rosetta 2(DE3) [Martinez-Monino 2017]
Natural substrates and products in Azotobacter vinelandii: beta-nicotinamide D-ribonucleotide + H2O => beta-nicotinate D-ribonucleotide + NH3 (involvement in NAD metabolism) [Imai 1973]; nicotinamide ribonucleoside + H2O => nicotinic acid ribonucleoside + NH3 (14% activity compared to nicotinamide D-ribonucleotide) [Imai 1973]
Substrates and products in Azotobacter vinelandii: beta-nicotinamide D-ribonucleotide + H2O => beta-nicotinate D-ribonucleotide + NH3 [Imai 1973]
Metals and ions in Azotobacter vinelandii: Mg2+ (significant stimulation) [Imai 1973]
Activators (+) in Azotobacter vinelandii: ATP (weak activator) [Imai 1973]; diphosphate (weak activator) [Imai 1973]; phosphate (weak activator) [Imai 1973]
Inhibitors (-) in Azotobacter vinelandii: alpha-nicotinic acid adenine dinucleotide (non-competitive inhibitor, Ki: 8 mM) [Imai 1973]; alpha-nicotinic acid mononucleotide (non-competitive inhibitor, Ki: 21 mM) [Imai 1973]; beta-nicotinic acid adenine dinucleotide (non-competitive inhibitor, Ki: 7 mM) [Imai 1973]; Cu2+ (strong inhibitor) [Imai 1973]; Isonicotinic acid (non-competitive inhibitor, Ki: 8.3 mM) [Imai 1973]; nicotinic acid (non-competitive inhibitor, Ki: 4.4 mM) [Imai 1973]; p-chloromercuribenzoate [Imai 1973]; Picolinic acid (non-competitive inhibitor, Ki: 9.8 mM) [Imai 1973]; quinolinic acid (non-competitive inhibitor, Ki: 3.9 mM) [Imai 1973]
Ki in Azotobacter vinelandii: 3.9 mM for quinolinic acid [Imai 1973]; 4.4 mM for nicotinic acid [Imai 1973]; 7 mM for beta-nicotinic acid adenine dinucleotide [Imai 1973]; 8 mM for alpha-nicotinic acid adenine dinucleotide [Imai 1973]; 8.3 mM for Isonicotinic acid [Imai 1973]; 9.8 mM for Picolinic acid [Imai 1973]; 21 mM for alpha-nicotinic acid mononucleotide [Imai 1973]
KM in Azotobacter vinelandii: 1.05 mM for beta-nicotinamide D-ribonucleotide [Imai 1973]
Specific activity in Azotobacter vinelandii: 0.22 µmol/min/mg [Imai 1973]
Source tissue in Azotobacter vinelandii: cell culture [Imai 1973]
Molecular weight in Azotobacter vinelandii: 25700-26300 Da (gel filtration) [Imai 1973]
pH optimum in Azotobacter vinelandii: 6.8-7.2 [Imai 1973]
Temperature optimum in Azotobacter vinelandii: 64 °C [Imai 1973]
Thermal stability in Azotobacter vinelandii: 64 °C (preincubation without substrate: complete denaturation within 32 min) [Imai 1973]
Stability in Azotobacter vinelandii: DTT required during purification [Imai 1973]
Storage in Azotobacter vinelandii: 4°C, Tris-HCl, pH 7.5, 1 week [Imai 1973]
Purification in Azotobacter vinelandii: to homogeneity, chromatography techniques [Imai 1973]
Natural substrates and products in Oceanobacillus iheyensis: beta-nicotinamide D-ribonucleotide + H2O -> beta-nicotinate D-ribonucleotide + NH3 (absolute specific for) [Sanchez-Carron 2013]
KM in Oceanobacillus iheyensis: Michaelis-Menten kinetics [Sanchez-Carron 2013]; 0.18 mM for beta-nicotinamide D-ribonucleotide (recombinant enzyme, pH 7.4, 37°C) [Sanchez-Carron 2013]
kcat in Oceanobacillus iheyensis: 0.38 s-1 for beta-nicotinamide D-ribonucleotide (recombinant enzyme, pH 7.4, 37°C) [Sanchez-Carron 2013]
kcat/KM in Oceanobacillus iheyensis: 2.1 mM-1 s-1 for beta-nicotinamide D-ribonucleotide (recombinant enzyme, pH 7.4, 37°C) [Sanchez-Carron 2013]
Function in Oceanobacillus iheyensis: metabolism (nicotinamide mononucleotide (NMN) deamidase is one of the key enzymes of the bacterial pyridine nucleotide cycle, PNC) [Sanchez-Carron 2013]
Subunits in Oceanobacillus iheyensis: homodimer (2 * 47320, recombinant His6-tagged enzyme, mass spectrometry) [Sanchez-Carron 2013]
Molecular weight in Oceanobacillus iheyensis: 47320 Da (2 * 47320, recombinant His6-tagged enzyme, mass spectrometry) [Sanchez-Carron 2013]; 96100 Da (recombinant His6-tagged enzyme, gel filtration) [Sanchez-Carron 2013]
pH optimum in Oceanobacillus iheyensis: 7.4 [Sanchez-Carron 2013]
pH range in Oceanobacillus iheyensis: 5.5-10 (the enzyme is active over a broad pH range, with an optimum at pH 7.4, whilst maintaining 90% activity at pH 10.0) [Sanchez-Carron 2013]
Temperature optimum in Oceanobacillus iheyensis: 65 °C [Sanchez-Carron 2013]
pH stability in Oceanobacillus iheyensis: 10 (purified recombinant enzyme, 37°C, maintains 61% activity after 21 days) [Sanchez-Carron 2013]
Thermal stability in Oceanobacillus iheyensis: 50 °C (purified recombinant enzyme, pH 7.3, stable up to) [Sanchez-Carron 2013]
Cloning in Oceanobacillus iheyensis: gene pncC, DNA and amino acid sequence determination and analysis, sequence comparisons, phylogenetic analysis, recombinant expression of C-terminally His6-tagged enzyme in Escherichia coli strain Rosetta2 (DE3) [Sanchez-Carron 2013]
Purification in Oceanobacillus iheyensis: recombinant C-terminally His6-tagged enzyme from Escherichia coli strain Rosetta2 (DE3) by nickel affinity chromatography and gel filtration [Sanchez-Carron 2013]
Natural substrates and products in Shewanella oneidensis: the enzyme has no detectable deamidase activity toward NAD, NADP+, nicotinamide, and nicotinamide riboside [Galeazzi 2011]; nicotinamide mononucleotide + H2O => nicotinate mononucleotide + NH3 [Galeazzi 2011]
Metals and ions in Shewanella oneidensis: the enzyme does not require a divalent cation for catalytic activity [Galeazzi 2011]
Inhibitors (-) in Shewanella oneidensis: not affected by EDTA up to 10 mM, the enzyme retains its activity in the presence of 0.2 mM iodoacetamide [Galeazzi 2011]
KM in Shewanella oneidensis: 0.006 mM for nicotinamide mononucleotide (in 100 mM potassium phosphate, pH 8.0, 10 mM sodium fluoride, 10 mM EDTA, at 37°C) [Galeazzi 2011]
kcat in Shewanella oneidensis: 3.3 s-1 for nicotinamide mononucleotide (in 100 mM potassium phosphate, pH 8.0, 10 mM sodium fluoride, 10 mM EDTA, at 37°C) [Galeazzi 2011]
Specific activity in Shewanella oneidensis: 0.003 µmol/min/mg (crude extract, at pH 8.0 and 37°C) [Galeazzi 2011]; 1.8 µmol/min/mg (after 600fold purification, at pH 8.0 and 37°C) [Galeazzi 2011]
Function in Shewanella oneidensis: metabolism (the only possible way of nicotinamide salvage in Shewanella oneidensis) [Galeazzi 2011]
Subunits in Shewanella oneidensis: homodimer (2 * 47000, SDS-PAGE) [Galeazzi 2011]
Molecular weight in Shewanella oneidensis: 47000 Da (2 * 47000, SDS-PAGE) [Galeazzi 2011]; 80000 Da (gel filtration) [Galeazzi 2011]
pH range in Shewanella oneidensis: 5-10 (the enzyme shows a broad optimum pH, ranging from 5.5 to 9.0, 72 and 60% residual activity is observed at pH 10.0 and 5.0, respectively) [Galeazzi 2011]
Purification in Shewanella oneidensis: ammonium sulfate precipitation, phenyl-Sepharose column chromatography, Reactive Red 120-agarose column chromatography, Resource Q column chromatography, and Superose 12 gel filtration [Galeazzi 2011]
Natural substrates and products in Aspergillus niger: nicotinamide ribonucleoside + H2O -> nicotinic acid ribonucleoside + NH3 (highly specific) [Kuwahara 1983]
Substrates and products in Aspergillus niger: beta-nicotinamide D-ribonucleoside + H2O -> beta-nicotinate D-ribonucleoside + NH3 [Kuwahara 1983]
Inhibitors (-) in Aspergillus niger: Hg2+ (52% inhibition at 1 mM) [Kuwahara 1983]; p-hydroxymercuribenzoate (26% inhibition at 1 mM) [Kuwahara 1983]
KM in Aspergillus niger: 3.6 mM for beta-nicotinamide D-ribonucleoside [Kuwahara 1983]
Specific activity in Aspergillus niger: 0.38 µmol/min/mg [Kuwahara 1983]
Source tissue in Aspergillus niger: cell culture [Kuwahara 1983]
pH optimum in Aspergillus niger: 5.5 [Kuwahara 1983]
pH range in Aspergillus niger: 5-5.5 (maximal activity within) [Kuwahara 1983]
Temperature optimum in Aspergillus niger: 45 °C [Kuwahara 1983]
pH stability in Aspergillus niger: 5-6 (stable within for 30 min) [Kuwahara 1983]
Stability in Aspergillus niger: unstable during purification procedure [Kuwahara 1983]
Purification in Aspergillus niger: partial [Kuwahara 1983]
Natural substrates and products in Propionibacterium freudenreichii subsp. shermanii: beta-nicotinamide D-ribonucleotide + H2O -> beta-nicotinate D-ribonucleotide + NH3 (contribution to the recycling pathway of NAD+) [Friedmann 1973]; beta-nicotinamide D-ribonucleotide + H2O -> beta-nicotinate D-ribonucleotide + NH3 (highly specific, involvement in B12 synthesis and bacterial DNA ligase reaction) [Friedmann 1973]; beta-nicotinamide D-ribonucleotide + H2O -> beta-nicotinate D-ribonucleotide + NH3 [Friedmann 1971]
Substrates and products in Propionibacterium freudenreichii subsp. shermanii: beta-nicotinamide D-ribonucleotide + H2O -> beta-nicotinate D-ribonucleotide + NH3 [Friedmann 1973]
KM in Propionibacterium freudenreichii subsp. shermanii: 0.07 mM for beta-nicotinamide D-ribonucleotide [Friedmann 1973]
Source tissue in Propionibacterium freudenreichii subsp. shermanii: cell culture [Friedmann 1973, Friedmann 1971]
Subunits in Propionibacterium freudenreichii subsp. shermanii: oligomer (heat-stable and heat-sensitive subunits) [Friedmann 1973]
pH optimum in Propionibacterium freudenreichii subsp. shermanii: 5.6 [Friedmann 1973]
pH stability in Propionibacterium freudenreichii subsp. shermanii: 3.8 (21% retaining activity) [Friedmann 1973]; 7.4 (48% retaining activity) [Friedmann 1973]; 10 (25% retaining activity) [Friedmann 1973]
Storage in Propionibacterium freudenreichii subsp. shermanii: -15°C, 0.5 mg protein/ml, 12% glycerol, 1 month, more stable at 4°C in the presence of 24% glycerol [Friedmann 1973]
Purification in Propionibacterium freudenreichii subsp. shermanii: partial [Friedmann 1973, Friedmann 1971]
Reaction and mechanism in Thermus thermophilus: beta-nicotinamide D-ribonucleotide + H2O = beta-nicotinate D-ribonucleotide + NH3 (catalytic mechanism, overview) [Karuppiah 2014]
Natural substrates and products in Thermus thermophilus: beta-nicotinamide D-ribonucleotide + H2O -> beta-nicotinate D-ribonucleotide + NH3 [Karuppiah 2014]
Substrates and products in Thermus thermophilus: CinA is a bifunctional enzyme exhibiting both nicotinamide mononucleotide deamidase and ADP-ribose diphosphatase activities, ligand binding structures and catalytic mechanism analysis for both activities, overview [Karuppiah 2014]
Function in Thermus thermophilus: evolution (the enzyme's N-terminal domain belongs to the COG1058 family and is associated with the ADP-ribose pyrophosphatase activity) [Karuppiah 2014]; metabolism (the enzyme is associated with natural competence and is proposed to have a function as an enzyme participating in the pyridine nucleotide cycle, which recycles products formed by non-redox uses of NAD+) [Karuppiah 2014]
Subunits in Thermus thermophilus: dimer (an unusual asymmetric dimer, with three domains for each chain, the C-terminal domain harbors the nicotinamide mononucleotide deamidase activity. The asymmetry in the CinA dimer arises from two alternative orientations of the N-terminal COG1058 domains, only one of which forms a contact with the KH-type domain from the other chain, effectively closing the active site into, we propose, a catalytically competent state) [Karuppiah 2014]
pH optimum in Thermus thermophilus: 8 (assay at) [Karuppiah 2014]
Temperature optimum in Thermus thermophilus: 37 °C (assay at) [Karuppiah 2014]
Crystal structure in Thermus thermophilus: purified recombinant detagged enzyme free or in complex with nicotinate mononucleotide, or AMP/Mg2+, or ATP/Mg2+, or ribose-ADP/Mg2+, sitting drop vapor diffusion, mixing of 200 nl of protein with 200 nl of well solution containing 0.2 M Na2SO4, 0.1 M Bis-Tris propane, pH 6.5, and 20% w/v, PEG 3350 at 20°C, rodlike crystals, 5-7 days, X-ray diffraction structure determination and analysis at 1.98-2.46 A resolution, molecular replacement and modeling [Karuppiah 2014]
Cloning in Thermus thermophilus: gene cinA, recombinant expression of His6-tagged enzyme with a thrombin cleavage site at the N terminus in Escherichia coli strain T7 [Karuppiah 2014]
Purification in Thermus thermophilus: recombinant His6-tagged enzyme from Escherichia coli strain T7 by nickel affinity chromatgraphy, cleavage of the tag by thrombin, anion exchange chromatography, and gel filtration [Karuppiah 2014]
Natural substrates and products in Salmonella enterica subsp. enterica serovar Typhimurium: beta-nicotinamide D-ribonucleotide + H2O -> beta-nicotinate D-ribonucleotide + NH3 [Foster 1981]; beta-nicotinamide D-ribonucleotide + H2O -> beta-nicotinate D-ribonucleotide + NH3 (contribution to the recycling pathway of NAD+) [Cheng 1995]; beta-nicotinamide D-ribonucleotide + H2O -> beta-nicotinate D-ribonucleotide + NH3 (integral component of the four-membered pyridine nucleotide cycle) [Kinney 1979]
Substrates and products in Salmonella enterica subsp. enterica serovar Typhimurium: beta-nicotinamide D-ribonucleotide + H2O -> beta-nicotinate D-ribonucleotide + NH3 [Cheng 1995, Kinney 1979]
KM in Salmonella enterica subsp. enterica serovar Typhimurium: beta-nicotinamide D-ribonucleotide, sigmoidal shape of substrate concentration shows a form of allosteric control [Kinney 1979]
Source tissue in Salmonella enterica subsp. enterica serovar Typhimurium: cell culture [Foster 1981, Kinney 1979]; cell culture (including mutants lacking ability to hydrolyze nicotinamide D-ribonucleotide) [Cheng 1995]
Molecular weight in Salmonella enterica subsp. enterica serovar Typhimurium: 43000 Da [Foster 1981]
Storage in Salmonella enterica subsp. enterica serovar Typhimurium: -70°C, 20 mM Tris-HCl, pH 7.5, 15% glycerol, fully active within 1 month [Cheng 1995]
Substrates and products in Aspergillus terreus: beta-nicotinamide D-ribonucleotide + H2O -> beta-nicotinate D-ribonucleotide + NH3 [Elzainy 2005]; nicotinamide + H2O -> nicotinate + NH3 [Elzainy 2005]; nicotinamide mononucleotide + H2O -> nicotinate mononucleotide + NH3 [Elzainy 2005]; nicotinamide riboside + H2O -> nicotinate riboside + NH3 [Elzainy 2005]
Inhibitors (-) in Aspergillus terreus: deamido-NAD+ (product inhibition) [Elzainy 2005]; Mg2+ [Elzainy 2005]
pH optimum in Aspergillus terreus: 8 [Elzainy 2005]
Temperature optimum in Aspergillus terreus: 50 °C [Elzainy 2005]
Function in Thermococcus kodakarensis: metabolism (the hyperthermophilic archaeon Thermococcus kodakarensis utilizes a four-step pathway for NAD+ salvage through nicotinamide deamination) [Hachisuka 2018]
Variants in Thermococcus kodakarensis: construction of a TK1650 knockout mutant strain [Hachisuka 2018]
Cloning in Thermococcus kodakarensis: gene TK1650, recombinant expression in Thermococcus kodakarensis strain KU216 [Hachisuka 2018]

Enzyme: EC 3.5.1.42: nicotinamide-nucleotide amidase.
Synonyms: CinA, nicotinamide mononucleotide amidohydrolase, nicotinamide mononucleotide deamidase, nicotinamide mononucleotide deaminase, nicotinamide nucleoside amidase, NMN deamidase, NMN deaminase, OiPncC, PncC, YgaD
BRENDA pathways: NAD metabolism
KEGG pathways: Nicotinate and nicotinamide metabolism
MetaCyc pathways: NAD salvage pathway II (PNC IV cycle)
Protein in Escherichia coli: studied in [Hillyard 1981, Imai 1973, Galeazzi 2011, Di Stefano 2017]; gene pncC [Sorci 2014]
Names used in Escherichia coli: nicotinamide mononucleotide deamidase [Galeazzi 2011]; NMN deamidase [Galeazzi 2011, Sorci 2014, Di Stefano 2017]; YgaD [Galeazzi 2011]; PncC [Sorci 2014]
Protein in Agrobacterium fabrum: cinA (A9CJ26) (i.e. Agrobacterium tumefaciens strain C58) [Martinez-Monino 2017]
Names used in Agrobacterium fabrum: AtCinA [Martinez-Monino 2017]; CinA [Martinez-Monino 2017]; nicotinamide mononucleotide deamidase [Martinez-Monino 2017]; NMN deamidase [Martinez-Monino 2017]
Protein in Azotobacter vinelandii: studied in [Imai 1973]
Protein in Oceanobacillus iheyensis: cinA (Q8EQR8) (gene pncC) [Sanchez-Carron 2013]
Names used in Oceanobacillus iheyensis: nicotinamide mononucleotide deamidase [Sanchez-Carron 2013]; NMN deamidase [Sanchez-Carron 2013]; OiPncC [Sanchez-Carron 2013]
Protein in Shewanella oneidensis: studied in [Galeazzi 2011]
Names used in Shewanella oneidensis: nicotinamide mononucleotide deamidase [Galeazzi 2011]; NMN deamidase [Galeazzi 2011]; PncC [Galeazzi 2011]
Protein in Aspergillus niger: studied in [Kuwahara 1983]
Protein in Propionibacterium freudenreichii subsp. shermanii: studied in [Friedmann 1973, Friedmann 1971]
Protein in Thermus thermophilus: TTHA1820 (Q5SHB0) (gene cinA) [Karuppiah 2014]
Names used in Thermus thermophilus: CinA [Karuppiah 2014]
Protein in Salmonella enterica subsp. enterica serovar Typhimurium: studied in [Foster 1981, Cheng 1995, Kinney 1979]
Protein in Aspergillus terreus: DSM 826 [Elzainy 2005]
Protein in Thermococcus kodakarensis: TK1650 (Q5JIT6) (i.e. Pyrococcus kodakaraensis strain KOD1) [Hachisuka 2018]
Names used in Thermococcus kodakarensis: Nm deamidase [Hachisuka 2018]; TK1650 [Hachisuka 2018]

References:
[Foster 1981] Foster, J.W. Pyridine nucleotide cycle of Salmonella typhimurium: in vitro demonstration of nicotinamide adenine dinucleotide glycohydrolase, nicotinamide mononucleotide glycohydrolase, and nicotinamide adenine dinucleotide pyrophosphatase activities (1981), J. Bacteriol., 145, 1002-1009.
[Cheng 1995] Cheng, W.; Roth, J. Isolation of NAD cycle mutants defective in nicotinamide mononucleotide deamidase in Salmonella typhimurium (1995), J. Bacteriol., 177, 6711-6717.
[Kuwahara 1983] Kuwahara, M.; Ishida, Y.; Okatani, M. Nicotinamide nucleoside amidase activity, a novel deamidating reaction in NAD metabolism, in Aspergillus fungi (1983), J. Ferment. Technol., 61, 61-66.
[Hillyard 1981] Hillyard, D.; Rechsteiner, M.; Manlapaz-Ramos, P.; Imperial, J.S.; Cruz, L.J.; Olivera, B.M. The pyridine nucleotide cycle. Studies in Escherichia coli and the human cell line D98/AH2 (1981), J. Biol. Chem., 256, 8491-8497.
[Kinney 1979] Kinney, D.M.; Foster, J.W.; Moat, A.G. Pyridine nucleotide cycle of Samonella typhimurium: In vitro demonstration of nicotinamide mononucleotide deamidase and characterization of pnuA mutants defective in nicotinamide mononucleotide transport (1979), J. Bacteriol., 140, 607-611.
[Friedmann 1973] Friedmann, H.C.; Garstki, C. The pyridine nucleotide cycle: Presence of a nicotinamide mononucleotide-specific amidohydrolase in Propionibacterium shermanii (1973), Biochem. Biophys. Res. Commun., 50, 54-58.
[Imai 1973] Imai, T. Purification and properties of nicotinamide mononucleotide amidohydrolase from Azotobacter vinelandii (1973), J. Biochem., 73, 139-153.
[Friedmann 1971] Friedmann, H.C. Preparation of nicotinic acid mononucleotide from nicotinamide mononucleotide by enzymatic deamidation (1971), Methods Enzymol., 18, 192-197.
[Elzainy 2005] Elzainy, T.A.; Ali, T.H. NAD deamidation a new reaction by an enzyme from Aspergillus terreus DSM 826 (2005), Antonie van Leeuwenhoek, 87, 119-129.
[Galeazzi 2011] Galeazzi, L.; Bocci, P.; Amici, A.; Brunetti, L.; Ruggieri, S.; Romine, M.; Reed, S.; Osterman, A.L.; Rodionov, D.A.; Sorci, L.; Raffaelli, N. Identification of nicotinamide mononucleotide deamidase of the bacterial pyridine nucleotide cycle reveals a novel broadly conserved amidohydrolase family (2011), J. Biol. Chem., 286, 40365-40375.
[Sorci 2014] Sorci, L.; Brunetti, L.; Cialabrini, L.; Mazzola, F.; Kazanov, M.D.; DAuria, S.; Ruggieri, S.; Raffaelli, N. Characterization of bacterial NMN deamidase as a Ser/Lys hydrolase expands diversity of serine amidohydrolases (2014), FEBS Lett., 588, 1016-1023.
[Karuppiah 2014] Karuppiah, V.; Thistlethwaite, A.; Dajani, R.; Warwicker, J.; Derrick, J.P. Structure and mechanism of the bifunctional CinA enzyme from Thermus thermophilus (2014), J. Biol. Chem., 289, 33187-33197.
[Sanchez-Carron 2013] Sanchez-Carron, G.; Martinez-Monino, A.B.; Sola-Carvajal, A.; Takami, H.; Garcia-Carmona, F.; Sanchez-Ferrer, A. New insights into the phylogeny and molecular classification of nicotinamide mononucleotide deamidases (2013), PLoS ONE, 8, e82705.
[Di Stefano 2017] Di Stefano, M.; Loreto, A.; Orsomando, G.; Mori, V.; Zamporlini, F.; Hulse, R.P.; Webster, J.; Donaldson, L.F.; Gering, M.; Raffaelli, N.; Coleman, M.P.; Gilley, J.; Conforti, L. NMN deamidase delays Wallerian degeneration and rescues axonal defects caused by NMNAT2 deficiency in vivo (2017), Curr. Biol., 27, 784-794 .
[Hachisuka 2018] Hachisuka, S.I.; Sato, T.; Atomi, H. Hyperthermophilic archaeon Thermococcus kodakarensis utilizes a four-step pathway for NAD+ salvage through nicotinamide deamination (2018), J. Bacteriol., 200, e00785-17 .
[Martinez-Monino 2017] Martinez-Monino, A.B.; Zapata-Perez, R.; Garcia-Saura, A.G.; Gil-Ortiz, F.; Perez-Gilabert, M.; Sanchez-Ferrer, A. Characterization and mutational analysis of a nicotinamide mononucleotide deamidase from Agrobacterium tumefaciens showing high thermal stability and catalytic efficiency (2017), PLoS ONE, 12, e0174759 .